RUNX2 and CXCR4 effects on melanoma cells
Exploring the Interplay of RUNX2 and CXCR4 in Melanoma Progression. Luca Dalle Carbonare, et al. Cells. 2024 Mar;13(5). PMC10930675, F8

A model of RUNX2 and CXCR4 effects on melanoma cells. Melanoma cells express the RUNX2 transcription factor (represented in purple), which binds to the CXCR4 gene (represented in blue) and promotes mRNA transcription and CXCR4 biosynthesis. The CXCR4 protein exerts multiple effects on melanoma cells, including increased autophagy, cell invasiveness, and osteotropism, with a simultaneous inhibition of the mTOR signalling pathway (represented in red)

Possible Homo sapiens genes, matched automatically to the figure's text: CXCR4, RUNX2, MTOR
